Glycosylphosphatidylinositol (GPI)-anchor biosynthesis in Homo sapiens
Subsystem of Human-GEM, a genome-scale metabolic model of Homo sapiens. It holds 31 reactions and 27 genes.

- dolichyl-phosphate + H+ + O-D-mannosylprotein <-> [protein]-L-serine + dolichyl-phosphate-D-mannose in the cytosol. dolichyl-beta-D-mannosyl-phosphate:protein-serine O-D-mannosyltransferase (EC 2.4.1.109), encoded by POMT2 or POMT1.
- PI pool + UDP-N-acetylglucosamine -> H+ + N-acetyl-D-glucosaminylphosphatidylinositol + UDP in the cytosol. phosphatidylinositol N-acetylglucosaminyltransferase (PI pool) (EC 2.4.1.198), encoded by (PIGQ and PIGH and PIGC and PIGA) or PYURF or PIGP or PIGY.
- H2O + N-acetyl-D-glucosaminylphosphatidylinositol -> 6-(alpha-D-glucosaminyl)-1-phosphatidyl-1D-myo-inositol + acetate in the cytosol. phosphatidylinositol glycan anchor biosynthesis class L (EC 3.5.1.89), encoded by PIGL.
- 6-(alpha-D-glucosaminyl)-1-phosphatidyl-1D-myo-inositol + palmitoyl-CoA -> CoA + glucosaminyl-acylphosphatidylinositol in the cytosol. phosphatidylinositol glycan anchor biosynthesis class W (EC 2.3.-.-), encoded by PIGW.
- PI pool + UDP-N-acetylglucosamine -> H+ + N-acetyl-D-glucosaminylphosphatidylinositol + UDP in the endoplasmic reticulum. phosphatidylinositol N-acetylglucosaminyltransferase (PI pool) (EC 2.4.1.198), encoded by (PIGQ and PIGH and PIGC and PIGA) or PYURF or PIGP or PIGY.
- H2O + N-acetyl-D-glucosaminylphosphatidylinositol -> 6-(alpha-D-glucosaminyl)-1-phosphatidyl-1D-myo-inositol + acetate in the endoplasmic reticulum. phosphatidylinositol glycan anchor biosynthesis class L (EC 3.5.1.89), encoded by PIGL.
- 6-(alpha-D-glucosaminyl)-1-phosphatidyl-1D-myo-inositol + H2O -> 6-(alpha-D-glucosaminyl)-1D-myo-inositol + 2 H+ + phosphatidate-LD-PI pool in the endoplasmic reticulum. glycoprotein-phosphatidylinositol phosphatidohydrolase (EC 3.1.4.50), encoded by GPLD1.
- 6-(alpha-D-glucosaminyl)-1-phosphatidyl-1D-myo-inositol + palmitoyl-CoA -> CoA + glucosaminyl-acylphosphatidylinositol in the endoplasmic reticulum. phosphatidylinositol glycan anchor biosynthesis class W (EC 2.3.-.-), encoded by PIGW.
- dolichyl-phosphate-D-mannose + glucosaminyl-acylphosphatidylinositol -> dolichyl-phosphate + H+ + mgacpail heparan sulfate in the endoplasmic reticulum. dolichyl-phosphate-D-mannose to dolichyl-phosphate conversion (EC 2.4.1.-), encoded by PIGM and PIGX.
- dolichyl-phosphate-D-mannose + mgacpail heparan sulfate -> dolichyl-phosphate + H+ + m2gacpail heparan sulfate in the endoplasmic reticulum. phosphatidylinositol glycan anchor biosynthesis class V (mgacpail heparan sulfate) (EC 2.4.1.-), encoded by PIGV.
- dolichyl-phosphate-D-mannose + m2gacpail heparan sulfate -> dolichyl-phosphate + H+ + m3gacpail heparan sulfate in the endoplasmic reticulum. phosphatidylinositol glycan anchor biosynthesis class B (m2gacpail heparan sulfate) (EC 2.4.1.-), encoded by PIGB.
- m3gacpail heparan sulfate + PE-LD pool -> 1,2-diacylglycerol-LD-PE pool + em3gacpail heparan sulfate in the endoplasmic reticulum. m3gacpail heparan sulfate to 1,2-diacylglycerol-LD-PE pool conversion, encoded by PIGF or PIGO or PIGG.
- em3gacpail heparan sulfate + PE-LD pool -> 1,2-diacylglycerol-LD-PE pool + emem2gacpail heparan sulfate in the endoplasmic reticulum. em3gacpail heparan sulfate to 1,2-diacylglycerol-LD-PE pool conversion, encoded by PIGF or PIGG.
- emem2gacpail heparan sulfate + PE-LD pool -> 1,2-diacylglycerol-LD-PE pool + gpi heparan sulfate in the endoplasmic reticulum. phosphatidylinositol glycan anchor biosynthesis class N (emem2gacpail heparan sulfate) (EC 2.7.-.-), encoded by PIGN.
- glycophosphatidylinositol-(GPI)-anchored-protein-precursor + gpi heparan sulfate -> gpi_prot heparan sulfate + gpi_sig in the endoplasmic reticulum. glycophosphatidylinositol-(GPI)-anchored-protein-precursor to gpi_prot heparan sulfate conversion (EC 2.6.1.-), encoded by PIGS and PIGU and PIGT and PIGK and GPAA1.
- gpi_prot heparan sulfate + H2O -> dgpi_prot heparan sulfate + H+ + palmitate in the endoplasmic reticulum. post-GPI attachment to proteins inositol deacylase (gpi_prot heparan sulfate) (EC 3.1.-.-), encoded by PGAP1.
- em3gacpail heparan sulfate + PE-LD pool -> 1,2-diacylglycerol-LD-PE pool + em2emgacpail heparan sulfate in the endoplasmic reticulum. phosphatidylinositol glycan anchor biosynthesis class N (em3gacpail heparan sulfate) (EC 2.7.-.-), encoded by PIGN.
- dolichyl-phosphate-D-mannose + em2emgacpail heparan sulfate -> dolichyl-phosphate + H+ + mem2emgacpail heparan sulfate in the endoplasmic reticulum. phosphatidylinositol glycan anchor biosynthesis class Z (em2emgacpail heparan sulfate) (EC 2.4.1.-), encoded by PIGZ.
- glycophosphatidylinositol-(GPI)-anchored-protein-precursor + mem2emgacpail heparan sulfate -> gpi_sig + mem2emgacpail_prot heparan sulfate in the endoplasmic reticulum. glycophosphatidylinositol-(GPI)-anchored-protein-precursor to gpi_sig conversion (mem2emgacpail heparan sulfate) (EC 2.6.1.-), encoded by PIGS and PIGU and PIGT and PIGK and GPAA1.
- em2emgacpail heparan sulfate + PE-LD pool -> 1,2-diacylglycerol-LD-PE pool + gpi heparan sulfate in the endoplasmic reticulum. em2emgacpail heparan sulfate to 1,2-diacylglycerol-LD-PE pool conversion, encoded by PIGF or PIGG.
- em2emgacpail heparan sulfate + glycophosphatidylinositol-(GPI)-anchored-protein-precursor -> em2emgacpail_prot heparan sulfate + gpi_sig in the endoplasmic reticulum. em2emgacpail heparan sulfate to em2emgacpail_prot heparan sulfate conversion (EC 2.6.1.-), encoded by PIGS and PIGU and PIGT and PIGK and GPAA1.
- em2emgacpail_prot heparan sulfate + H2O -> dem2emgacpail_prot heparan sulfate + H+ + palmitate in the endoplasmic reticulum. post-GPI attachment to proteins inositol deacylase (EC 3.1.-.-), encoded by PGAP1.
- m3gacpail heparan sulfate + PE-LD pool -> 1,2-diacylglycerol-LD-PE pool + m2emgacpail heparan sulfate in the endoplasmic reticulum. phosphatidylinositol glycan anchor biosynthesis class N (m3gacpail heparan sulfate) (EC 2.7.-.-), encoded by PIGN.
- dolichyl-phosphate-D-mannose + m2emgacpail heparan sulfate -> dolichyl-phosphate + H+ + m3emgacpail heparan sulfate in the endoplasmic reticulum. phosphatidylinositol glycan anchor biosynthesis class Z (m2emgacpail heparan sulfate) (EC 2.4.1.-), encoded by PIGZ.
- m3emgacpail heparan sulfate + PE-LD pool -> 1,2-diacylglycerol-LD-PE pool + mem2emgacpail heparan sulfate in the endoplasmic reticulum. m3emgacpail heparan sulfate to 1,2-diacylglycerol-LD-PE pool conversion, encoded by PIGF or PIGO or PIGG.
- m2emgacpail heparan sulfate + PE-LD pool -> 1,2-diacylglycerol-LD-PE pool + em2emgacpail heparan sulfate in the endoplasmic reticulum. m2emgacpail heparan sulfate to 1,2-diacylglycerol-LD-PE pool conversion, encoded by PIGF or PIGO or PIGG.
- glycophosphatidylinositol-(GPI)-anchored-protein-precursor + m3gacpail heparan sulfate -> gpi_sig + m3gacpail_prot heparan sulfate in the endoplasmic reticulum. glycophosphatidylinositol-(GPI)-anchored-protein-precursor to gpi_sig conversion (m3gacpail heparan sulfate) (EC 2.6.1.-), encoded by PIGS and PIGU and PIGT and PIGK and GPAA1.
- m2gacpail heparan sulfate + PE-LD pool -> 1,2-diacylglycerol-LD-PE pool + memgacpail heparan sulfate in the endoplasmic reticulum. phosphatidylinositol glycan anchor biosynthesis class N (m2gacpail heparan sulfate) (EC 2.7.-.-), encoded by PIGN.
- dolichyl-phosphate-D-mannose + memgacpail heparan sulfate -> dolichyl-phosphate + H+ + m2emgacpail heparan sulfate in the endoplasmic reticulum. phosphatidylinositol glycan anchor biosynthesis class B (memgacpail heparan sulfate) (EC 2.4.1.-), encoded by PIGB.
- mgacpail heparan sulfate + PE-LD pool -> 1,2-diacylglycerol-LD-PE pool + emgacpail heparan sulfate in the endoplasmic reticulum. phosphatidylinositol glycan anchor biosynthesis class N (mgacpail heparan sulfate) (EC 2.7.-.-), encoded by PIGN.
- dolichyl-phosphate-D-mannose + emgacpail heparan sulfate -> dolichyl-phosphate + H+ + memgacpail heparan sulfate in the endoplasmic reticulum. phosphatidylinositol glycan anchor biosynthesis class V (emgacpail heparan sulfate) (EC 2.4.1.-), encoded by PIGV.